SynGO synapse annotation of KCNJ8
GO-CAM causal activity model. Organism: Homo sapiens.
Rationale: Patch-clamp measurements of Kir6.1 channels overexpressed in HEK cells. rule: NAS_MFCC-BP rationale: Protein has ATP-gated ion channel activity and is localized in the presynaptic membrane (show with high-resolution technique). The inference to term 'ATP-gated ion channel activity involved in regulation of presynaptic membrane potential' is trivial and non-controversial. Pinf_CC: [Q63664] SyNGO ID 1499 (PMID:17883401, EM). Experimental description: Molecular biology. Using oligonucleotide primers and standard PCR methods, we engineered two parental plasmids encoding human Kir6.1 and human Kir6.2 (in pECE).
Gene products: KCNJ8

Annotated activities:
1. voltage-gated monoatomic ion channel activity involved in regulation of presynaptic membrane potential, enabled by KCNJ8 [author statement without traceable support, cell-based assay, over expression analysis, patch-clamp recording: PMID 18945825]